Regulog: yybP-ykoY - Caulobacterales
Species: Caulobacterales
Database: RegPrecise 3
Regulator family: RF00080
Regulator type: RNA regulatory element
Genomes: Caulobacter crescentus CB15 (1 genes); Caulobacter sp. K31 (1 genes); Phenylobacterium zucineum HLK1 (1 genes); Caulobacter segnis ATCC 21756 (1 genes)

Regulated gene orthologs, most conserved first:
- COG2119 (Probable transmembrane protein): 4 of 4 genomes (CC2370, Caul_3626, PHZ_c1810, Cseg_3164)
